Pathway figure: Early Emergence of Adaptive Mechanisms Sustaining Ig Production: Application to Antibody Therapy
Paper: Early Emergence of Adaptive Mechanisms Sustaining Ig Production: Application to Antibody Therapy. Maud Lemarié, et al. Front Immunol. 2021;12:671998. PMC8117215, F2
Possible Homo sapiens genes, matched automatically to the figure's text: ATF4, ELF2, XBP1, ATF6, MBTPS2
Possible Mus musculus genes, matched automatically to the figure's text: Atf4, Elf2, Xbp1, Atf6, Mbtps2

Caption: Overview of the UPR signaling pathway under ER stress conditions. Unfolded Protein Response is engaged to respond to increasing amount of proteins in the ER. (1) The ER-resident chaperone BiP binds to unfolded and misfolded proteins and consequently releases the sequestrated IRE1α, PERK and ATF6 ER sensors, leading to their activation following (i) dimerization and auto-phosphorylation of IRE1α and PERK elements or (ii) MBTPS1/S1P and MBTPS2/S2P – mediated cleavage of ATF6α in the Golgi apparatus. Activated ATF6α then translocates into the nucleus and upregulates chaperones expression and factors involved in lipid synthesis and ERAD. Activated PERK phosphorylates eIF2α which represses global protein translation except for ATF4 whose translation is enhanced. ATF4 then upregulates amino acid metabolism and apoptosis. IRE1α, via XBP-1 transcription factor, leads to a broader range of responses with upregulation of many factors including chaperones and those important for lipid synthesis and ERAD. IRE1α regulates as well the factors important for protein folding and secretory functions. Particularly, XBP1 mRNA requires IRE1α to be spliced and efficient as a transcription factor.
